SLC38A3: pathway-derived functional interactions
Reactome functional interaction network. Organism: Homo sapiens.

SLC38A3 is acted on by [expression control] HNF4A.